Transport of small molecules

Organism: Homo sapiens
Source: Reactome R-HSA-382551; GO: transport (GO:0006810)

By definition cells have a critical separation between inner (cytoplasmic) and outer (extracellular) compartments. This separation provides for protection, gradient assembly, and environmental control but at the same time isolates the interior compartments of the cell from energy resources, oxygen, and raw materials. Cells have evolved a myriad of mechanisms to regulate, and enable transportation of small molecules ascross plasma membranes and between cellular organelle compartments within cells.

Contains the pathways:
- O2/CO2 exchange in erythrocytes
- Mitochondrial calcium ion transport
- Lipoprotein metabolism
- Miscellaneous transport and binding events
- Glycosphingolipid transport
- Iron uptake and transport
- Ion channel transport
- Aquaporin-mediated transport
- ABC-family protein mediated transport
- Intracellular oxygen transport
- SLC-mediated transmembrane transport

Members (sub-pathways included) (716): 6744, 7343, A2M, ABCA1, ABCA10, ABCA12, ABCA2, ABCA3, ABCA4, ABCA5, ABCA6, ABCA7, ABCA8, ABCA9, ABCB1, ABCB10, ABCB4, ABCB5, ABCB6, ABCB7, ABCB8, ABCB9, ABCC1, ABCC10, ABCC11, ABCC2, ABCC3, ABCC4, ABCC5, ABCC6, ABCC9, ABCD1, ABCD2, ABCD3, ABCF1, ABCG1, ABCG2, ABCG4, ABCG5, ABCG8, ACO1, ADCY1, ADCY2, ADCY3, ADCY4, ADCY5, ADCY6, ADCY7, ADCY8, ADCY9, ADD1, ADD2, ADD3, ADRM1, AFG3L2, AHCYL2, AKAP1, ALAD, ALB, AMN, ANGPTL3, ANGPTL4, ANGPTL8, ANKH, ANO1, ANO10, ANO2, ANO3, ANO4, ANO5, ANO6, ANO7, ANO8, ANO9, AP2A1, AP2A2, AP2B1, AP2M1, AP2S1, APOA1, APOA2, APOA4, APOA5, APOB, APOBR, APOC1, APOC2, APOC3, APOC4, APOD, APOE, APOF, AQP1, AQP10, AQP11, AQP12A, AQP2, AQP3, AQP4, AQP5, AQP6, AQP7, AQP8, AQP9, ARF1, ARL2, ARL2BP, ASIC1, ASIC2, ASIC3, ASIC4, ASIC5, ASPH, ATP10A, ATP10B, ATP10D, ATP11A, ATP11B, ATP11C, ATP12A, ATP13A1, ATP13A2, ATP13A4, ATP13A5, ATP1A1, ATP1A2, ATP1A3, ATP1A4, ATP1B1, ATP1B2, ATP1B3, ATP2A1, ATP2A2, ATP2A3, ATP2B1, ATP2B2, ATP2B3, ATP2B4, ATP2C1, ATP2C2, ATP4A, ATP4B, ATP6AP1, ATP6V0A1, ATP6V0A2, ATP6V0A4, ATP6V0B, ATP6V0C, ATP6V0D1, ATP6V0D2, ATP6V0E1, ATP6V0E2, ATP6V1A, ATP6V1B1, ATP6V1B2, ATP6V1C1, ATP6V1C2, ATP6V1D, ATP6V1E1, ATP6V1E2, ATP6V1F, ATP6V1G1, ATP6V1G2, ATP6V1G3, ATP6V1H, ATP7A, ATP7B, ATP8A1, ATP8A2, ATP8B1, ATP8B2, ATP8B3, ATP8B4, ATP9A, ATP9B, AVP, AVPR2, AZGP1, BEST1, BEST2, BEST3, BEST4, BMP1, BSG, BSND, CA1, CA2, CA4, CALM1, CAMK2A, CAMK2B, CAMK2D, CAMK2G, CAND1, CES3, CETP, CFTR, CIDEC, CLCA1, CLCA2, CLCA4, CLCN1, CLCN2, CLCN3, CLCN4, CLCN5, CLCN6, CLCN7, CLCNKA, CLCNKB, CLIC2, CLN3, CLTA, CLTC, CP, CPTP, CREB3L3, CTNS, CUBN, CUL1, CUTC, CYB5R1, CYB5R2, CYB5R4, CYB5R5, CYBRD1, CYGB, DERL1, DERL2, DERL3, DMTN, EIF2S1, EIF2S2, EIF2S3, EMB, ERLEC1, ERLIN1, ERLIN2, ESYT1, ESYT2, ESYT3, FBXL5, FGF21, FKBP1B, FLVCR1, FTH1, FTL, FTMT, FURIN, FXYD1, FXYD2, FXYD3, FXYD4, FXYD6, FXYD7, GLRX3, GLTP, GNAS, GNB1, GNB2, GNB3, GNB4, GNB5, GNG10, GNG11, GNG12, GNG13, GNG2, GNG3, GNG4, GNG5, GNG7, GNG8, GNGT1, GNGT2, GPIHBP1, HBA1, HBB, HDLBP, HEPH, HFE, HMOX1, HMOX2, IREB2, KCNJ11, LCAT, LCN1, LCN12, LCN15, LCN2, LCN9, LDLR, LDLRAP1, LETM1, LIPA, LIPC, LIPG, LMF1, LMF2, LPA, LPL, LRRC8A, LRRC8B, LRRC8C, LRRC8D, LRRC8E, LSR, MAGT1, MAIP1, MB, MBTPS1, MBTPS2, MCOLN1, MCOLN2, MCOLN3, MCU, MCUB, MICU1, MICU2, MICU3, MIP, MIR32, MMGT1, MRS2, MTTP, MYLIP, MYO5B, NALCN, NCEH1, NEDD4L, NEDD8, NGB, NIPA1, NIPA2, NIPAL1, NIPAL2, NIPAL3, NIPAL4, NPC1, NPC2, NR1H2, NR1H3, OS9, OSTM1, P4HB, PARL, PCSK5, PCSK6, PCSK9, PDZD11, PEX19, PEX3, PHB1, PHB2, PIP, PLEKHA8, PLN, PLTP, PMPCA, PMPCB, PRKACA, PRKACB, PRKACG, PRKAR1A, PRKAR1B, PRKAR2A, PRKAR2B, PSMA1, PSMA2, PSMA3, PSMA4, PSMA5, PSMA6, PSMA7, PSMB1, PSMB2, PSMB3, PSMB4, PSMB5, PSMB6, PSMB7, PSMC1, PSMC2, PSMC3, PSMC4, PSMC5, PSMC6, PSMD1, PSMD11, PSMD12, PSMD13, PSMD14, PSMD2, PSMD3, PSMD6, PSMD7, PSMD8, RAB11A, RAB11FIP2, RAF1, RHAG, RHBG, RHCG, RNF185, RNF5, RPS27A, RSC1A1, RUNX1, RYR1, RYR2, RYR3, SAR1B, SCARB1, SCNN1A, SCNN1B, SCNN1D, SCNN1G, SEL1L, SEM1, SGK1, SGK2, SGK3, SKP1, SLC10A6, SLC11A1, SLC11A2, SLC12A1, SLC12A2, SLC12A3, SLC12A4, SLC12A5, SLC12A6, SLC12A7, SLC13A1, SLC13A2, SLC13A3, SLC13A4, SLC13A5, SLC14A1, SLC14A2, SLC15A1, SLC15A3, SLC15A4, SLC16A1, SLC16A10, SLC16A2, SLC16A3, SLC16A7, SLC16A8, SLC17A1, SLC17A3, SLC17A5, SLC17A6, SLC17A7, SLC17A8, SLC1A1, SLC1A2, SLC1A3, SLC1A4, SLC1A5, SLC1A6, SLC1A7, SLC20A1, SLC20A2, SLC22A1, SLC22A11, SLC22A12, SLC22A15, SLC22A16, SLC22A17, SLC22A2, SLC22A3, SLC22A4, SLC22A5, SLC22A6, SLC22A7, SLC22A8, SLC24A1, SLC24A2, SLC24A3, SLC24A4, SLC24A5, SLC25A1, SLC25A10, SLC25A11, SLC25A18, SLC25A22, SLC25A26, SLC25A29, SLC25A4, SLC25A5, SLC25A6, SLC26A1, SLC26A11, SLC26A2, SLC26A3, SLC26A4, SLC26A6, SLC26A7, SLC26A9, SLC27A1, SLC27A4, SLC27A6, SLC28A1, SLC28A2, SLC28A3, SLC29A1, SLC29A2, SLC29A3, SLC29A4, SLC2A1, SLC2A10, SLC2A11, SLC2A12, SLC2A13, SLC2A14, SLC2A2, SLC2A3, SLC2A4, SLC2A6, SLC2A7, SLC2A8, SLC2A9, SLC30A1, SLC30A10, SLC30A2, SLC30A3, SLC30A5, SLC30A8, SLC31A1, SLC32A1, SLC33A1, SLC34A1, SLC34A2, SLC34A3, SLC35A1, SLC35A2, SLC35A3, SLC35B2, SLC35B3, SLC35B4, SLC35C1, SLC35D1, SLC35D2, SLC36A1, SLC36A2, SLC36A4, SLC38A1, SLC38A2, SLC38A3, SLC38A4, SLC38A5, SLC39A1, SLC39A10, SLC39A14, SLC39A2, SLC39A3, SLC39A4, SLC39A5, SLC39A6, SLC39A7, SLC39A8, SLC3A1, SLC3A2, SLC40A1, SLC41A1, SLC41A2, SLC43A1, SLC43A2, SLC44A1, SLC44A2, SLC44A3, SLC44A4, SLC44A5, SLC45A3, SLC46A1, SLC47A1, SLC47A2, SLC4A1, SLC4A10, SLC4A2, SLC4A3, SLC4A4, SLC4A5, SLC4A7, SLC4A8, SLC4A9, SLC50A1, SLC5A1, SLC5A10, SLC5A11, SLC5A12, SLC5A2, SLC5A3, SLC5A4, SLC5A5, SLC5A6, SLC5A7, SLC5A8, SLC5A9, SLC60A2, SLC66A1, SLC67A1, SLC6A1, SLC6A11, SLC6A12, SLC6A13, SLC6A14, SLC6A15, SLC6A19, SLC6A2, SLC6A20, SLC6A3, SLC6A4, SLC6A5, SLC6A6, SLC6A7, SLC6A9, SLC7A1, SLC7A10, SLC7A11, SLC7A2, SLC7A3, SLC7A5, SLC7A6, SLC7A7, SLC7A8, SLC7A9, SLC8A1, SLC8A2, SLC8A3, SLC8B1, SLC9A1, SLC9A2, SLC9A3, SLC9A4, SLC9A5, SLC9A6, SLC9A7, SLC9A8, SLC9A9, SLC9B1, SLC9B2, SLC9C1, SLC9C2, SLCO1A2, SLCO1B1, SLCO1B3, SLCO1C1, SLCO2A1, SLCO2B1, SLCO3A1, SLCO4A1, SLCO4C1, SLN, SMDT1, SOAT1, SOAT2, SPG7, SRI, STEAP3, STEAP4, STOM, STOML2, STOML3, TCIRG1, TF, TFR2, TFRC, TPCN1, TPCN2, TRDN, TRPA1, TRPC1, TRPC3, TRPC4, TRPC4AP, TRPC5, TRPC6, TRPC7, TRPM1, TRPM2, TRPM3, TRPM4, TRPM5, TRPM6, TRPM7, TRPM8, TRPV1, TRPV2, TRPV3, TRPV4, TRPV5, TRPV6, TSC22D3, TTYH1, TTYH2, TTYH3, TUSC3, UBA52, UBB, UBC, UNC79, UNC80, VCP, VDAC1, VDAC2, VDAC3, VLDLR, WNK1, WNK2, WNK3, WNK4, WWP1, YME1L1, ZDHHC8